Subunit: MAP3K11
Organism: Homo sapiens

Complexes listed under this subunit:
1. MAP3K11 x2 [PDB; PDB:5k28, PDB:5k26, PDB:6aqb]
2. B-raf-MAP3K11 complex: MAP3K11, Q9NY11 [CORUM; PMID 15258589]